DTMP biosynthesis via salvage pathway in Rhizobium meliloti (strain 1021) (Ensifer meliloti) (Sinorhizobium meliloti)

Class: Pyrimidine metabolism

Sub-pathway: dTMP from thymine
Step 1 of 2: Thymidine phosphorylase, gene deoA (R00130), UniProt Q92T50, EC 2.4.2.4
  thymidine + phosphate = 2-deoxy-alpha-D-ribose 1-phosphate + thymine [RHEA:16037]
  Function: The enzymes which catalyze the reversible phosphorolysis of pyrimidine nucleosides are involved in the degradation of these compounds and in their utilization as carbon and energy sources, or in the rescue of pyrimidine bases for nucleotide synthesis.
  Evidence for the pathway: by sequence model
